Pathway figure: Immune cells along the gut-lung axis
Paper: Intestinal Mucosal Immune Barrier: A Powerful Firewall Against Severe Acute Pancreatitis-Associated Acute Lung Injury via the Gut-Lung Axis. Fan Li, et al. J Inflamm Res. 2024;17(NA). PMC11016262, F3
Automatic matches of the figure's words to Homo sapiens gene names (unchecked): IL33, IL25, MADCAM1

Caption: Immune cells along the gut-lung axis. Immune cells such as ILC2s, ILC3s and Th17 could transfer from the intestine to the lungs and participate in the inflammatory responses. The migration of immune cells is expedited by intestinal bacteria and their metabolites via IL-33 and IL-25; Intestinal bacteria could change the activity of T lymphocyte subsets through NF-κB and STING signaling pathways; L-selectin expressed by naive T cells binds to MAdCAM-1, exposing binding sites for α4β7 activation and ultimately altering the cytoskeleton; Pathogenic bacteria can be transferred to the lung through the gut-lung axis to trigger inflammatory responses, while probiotics could migrate to the lungs and reduce the inflammatory responses by the production of antibodies and enhancement of NK cells; Bifidobacterium enhances the inflammatory responses caused by the migration of pathogenic bacteria
